Pathway figure: T cell activation induces autocrine and intracellular complement activation that regulates T cell metabolic function and inflammasome formation
Paper: Complement as a regulator of adaptive immunity. Justin Killick, et al. Semin Immunopathol. 2018;40(1):37-48. PMC5794818, F2
Possible Homo sapiens genes, matched automatically to the figure's text: C3, CTSL, CD46, MTOR, CD28, FOXP3, NLRP3, ELL

Caption: T cell activation induces autocrine and intracellular complement activation that regulates T cell metabolic function and inflammasome formation. T cell activation by TCR/CD28 results in the intracellular generation of C5a and the cathepsin L-mediated cleavage of intracellular C3 to C3a and C3b. Intracellular C5a activates cytosolic C5aR1, in addition to being translocated to the plasma membrane allowing interaction with the cell surface C5aR2. Activation of C5aR1 leads to an increase in intracellular ROS generation, which in turn results in the formation of the NLRP3 inflammasome complex. Activation of C5aR2 by cell secreted C5a negatively regulates this process. Lysosomes containing the C3 cleavage products C3a and C3b are shuttled to the cell membrane leading to C3a and C3b mediated autocrine activation of C3aR and CD46, respectively. Activation of cell surface C3aR results in decreased expression of the regulatory T cell transcription factor FOXP3 and increased Th1 effector functions and IFNγ secretion. Cell surface CD46 forms a complex the Notch signaling activator Jagged1. Upon interaction of C3b to CD46, CD46 extracellular region is cleaved by metalloproteases and its intracellular cytoplasmic domains further cleaved by a presenilin-gamma secretase complex. Cleavage releases Jagged1 resulting in activation of the Notch signaling pathway. Translocation of the CD46 cytoplasmic tail to the nucleus results in increased expression of GLUT1 and LAT1 nutrient transporters, mTOR, and the NLRP3 inflammasome
